Konduru2020 - Genome-scale metabolic reconstruction and in silico analysis of rice leaf blight pathogen, Xanthomonas oryzae (BioModels MODEL1912100001): Amino sugar and nucleotide sugar metabolism
Organism: Xanthomonas oryzae
14 reactions and 19 genes.

1. CHAGAH, EC 3.2.1.52
   chitobiose + H2O <=> 2 N-Acetyl-D-glucosamine  (cytosol or cell or cytosol)
   Genes: XOO1781 or XOO1867

2. Glucose-1-phosphate adenylyltransferase, EC 2.7.7.27
   ATP + D-Glucose 1-phosphate + H+ => ADPglucose + Diphosphate  (cytosol or cell or cytosol)

3. UDPGLU4E, EC 5.1.3.6
   UDP-D-glucuronate <=> UDP-D-galacturonate  (cytosol or cell or cytosol)
   Genes: XOO0502

4. XYLHD_D, EC 3.2.1.37
   D-Xylose <=> (1,4-beta-D-Xylan)n + H2O  (cytosol or cell or cytosol)
   Genes: XOO4422 or XOO4540
   Note: Potential carbon source during infection

5. AAFH_L, EC 3.2.1.55
   arabinan complex (Mtb) + H2O <=> 2 L-Arabinose  (cytosol or cell or cytosol)
   Genes: XOO1317 or XOO4422

6. Phosphomannomutase, EC 5.4.2.8
   D-Mannose 1-phosphate <=> D-Mannose 6-phosphate  (cytosol or cell or cytosol)
   Genes: XOO0498 or XOO0797

7. Mannose-6-phosphate isomerase, EC 5.3.1.8
   D-Mannose 6-phosphate <=> D-Fructose 6-phosphate  (cytosol or cell or cytosol)
   Genes: XOO0796

8. Glutamine-fructose-6-phosphate transaminase, EC 2.6.1.16
   D-Fructose 6-phosphate + L-Glutamine => D-Glucosamine 6-phosphate + L-Glutamate  (cytosol or cell or cytosol)
   Genes: XOO0746 or XOO3917

9. Phosphoglucosamine mutase, EC 5.4.2.10
   D-Glucosamine 1-phosphate <=> D-Glucosamine 6-phosphate  (cytosol or cell or cytosol)
   Genes: XOO3249

10. N-acetylglucosamine-6-phosphate deacetylase, EC 3.5.1.25
   N-Acetyl-D-glucosamine 6-phosphate + H2O => Acetate + D-Glucosamine 6-phosphate  (cytosol or cell or cytosol)
   Genes: XOO3915

11. UDP-N-acetylenolpyruvoylglucosamine reductase, EC 1.1.1.158
   H+ + NADPH + UDP-N-acetyl-3-O-(1-carboxyvinyl)-D-glucosamine => NADP+ + UDP-N-acetylmuramate  (cytosol or cell or cytosol)
   Genes: XOO2236

12. N-acetylmuramoyl-L-alanine amidase, EC 3.5.1.28
   N-Acetyl-D-muramoyl-L-alanine + H2O => N-Acetyl-D-muramoate + L-Alanine  (cytosol or cell or cytosol)
   Genes: XOO2368 or XOO2445 or XOO2733 or XOO4100

13. Glucosamine-1-phosphate N-acetyltransferase, EC 2.3.1.157
   Acetyl-CoA + D-Glucosamine 1-phosphate => N-Acetyl-D-glucosamine 1-phosphate + CoA + H+  (cytosol or cell or cytosol)
   Genes: XOO0736

14. UDP-N-acetylglucosamine diphosphorylase, EC 2.7.7.23
   N-Acetyl-D-glucosamine 1-phosphate + H+ + UTP => Diphosphate + UDP-N-acetyl-D-glucosamine  (cytosol or cell or cytosol)
   Genes: XOO0736

Genes: XOO1781, XOO1867, XOO0736, XOO0746, XOO3917, XOO0796, XOO0502, XOO4422, XOO4540, XOO1317, XOO0498, XOO0797, XOO3915, XOO3249, XOO2236, XOO2368, XOO2445, XOO2733, XOO4100